Reaction: CMP (MNXM1103302) + H(+) (MNXM1) + Phosphatidylethanolamine (ditetradecanoyl, n-C14:0) (MNXM733473) = CDP-ethanolamine (MNXM1103456) + 1,2 ditetradecanoylglycerol (MNXM2902)
Mass and charge balanced.

The same reaction in each source database:
- BiGG: CMP C9H12N3O8P + H+ + Phosphatidylethanolamine (ditetradecanoyl, n-C14:0) = 1,2-Diacyl-sn-glycerol (ditetradecanoyl, n-C14:0) + CDPethanolamine C11H19N4O11P2

Names: CDP-ethanolamine: diacylglycerol ethanolamine phosphotransferase (14:0/14:0)

Source identifiers: BiGG ETHAPT_MYRS_MYRS_c
MetaNetX MNXR156249
